Candidate Homo sapiens genes, from OCR of the figure and alias matching: REST, NPAS4, SLC32A1, GAD1
Candidate Mus musculus genes, from OCR of the figure and alias matching: Rest, Npas4, Slc32a1, Gad1

Caption: The homeostatic response to hyperactivity at inhibitory synapses onto excitatory principal neurons (in red at the onset of hyperactivity; in yellow after the homeostatic response) consists of the upscaling of perisomatic synapses and a parallel downscaling of dendritic inhibitory synapses. The decrease in dendritic inhibitory synapses is exclusively dependent on REST and independent on BDNF and consists in the canonical effect of transcriptional repression of REST rapidly activated by hyperactivity. The upscaling of perisomatic inhibitory synapses is based on the activation of three sequential transcriptional waves. The first one consists the initial nuclear translocation of REST that exerts an early facilitating role on the fast onset of Npas4 transcription. The second wave involves the expression of the P1-Bdnf transcript by Npas4 that potentially restricts the functional changes to the soma of excitatory neurons. Finally, in the third wave, BDNF secreted by the excitatory neurons retrogradely reaches the inhibitory terminals and activates, via the TrkB signaling pathway, the transcription of effectors genes (Slc32a1 and Gad1) whose products (VGAT and GAD67) eventually increase the strength of perisomatic inhibitory inputs to excitatory target neurons through a presynaptic mechanism. Notably, REST is also involved in the late transcriptional inhibition of Npas4 and Bdnf, crucial to ensuring a temporal constrain to their expressional increase (created in BioRender.com).
Paper: REST/NRSF drives homeostatic plasticity of inhibitory synapses in a target-dependent fashion. Cosimo Prestigio, et al. eLife. 2021;10:e69058. PMC8639147, F10
Pathway figure: Mechanistic model of REST-dependent homeostatic rearrangement of inhibitory inputs in response to hyperactivity
